The ER–mitochondria apoptotic signalling pathway operating in cells devoid of mitochondrial BAK and BAX, and of ER-located BAX
When separation means death: killing through the mitochondria, but starting from the endoplasmic reticulum. Violeta Lamarca, et al. EMBO J. 2009 Jun 17;28(12):1681-1683. PMC2699361, F1

Schematic representation of the ER–mitochondria apoptotic signalling pathway operating in cells devoid of mitochondrial BAK and BAX, and of ER-located BAX. The high concentration of Ca2+ favours the IRE1α–TRAF2–JNK pathway, and enables mitochondrial susceptibility to cell death in these cells. See text for details.

Automatic matches of the figure's words to Homo sapiens gene names (unchecked): TRAF2, BAX, BAD
